ATR: innate immunity interactions
Curated in InnateDB. Organism: Homo sapiens.

RHEB interacts with ATR (physical association). pull down, kidney cell line, PMID 15854902; affinity chromatography technology, PMID 15854902
TELO2 physically interacts with ATR (physical interaction). coimmunoprecipitation, epithelial cell, cervical cancer cell line, PMID 18160036; anti tag coimmunoprecipitation, epithelial cell, cervical cancer cell line, PMID 18160036